Glial cell differentiation
Bos taurus pathway, WikiPathways WP3203
This pathway was inferred from Homo sapiens pathway WP2276 with a 100.0% conversion rate.
Classified as: signaling pathway; signaling pathway pertinent to development

Glial cells, consisting of microglia, astrocytes, and oligodendrocyte lineage cells as their major components, constitute a large fraction of the mammalian brain. Originally considered as purely non-functional glue for neurons, decades of research have highlighted the importance as well as further functions of glial cells. Source: 10.3389/fncel.2017.00024.

Proteins on this pathway have targeted assays available via the CPTAC Assay Portal

Steps of the pathway (the order is not curated; it follows the arrows of the diagram):
1. GAP43 -> Neural Stem Cell (PMID 12106454)
2. Hypoxia -| Glial Cell Differentiation (PMID 21953180)
3. Glial Cell Differentiation -> Glial Cell Differentiation
4. bta-mir-206 (MIR206) -| TPPP (PMID 19606501)
5. TPPP -> Glial Cell Differentiation (PMID 19606501)
6. Axon Myelination -> Axon Myelination

Also drawn, without a connecting line: MBP; PLP1; MAG; CNP; MSN

Gene products (8): PLP1, CNP, TPPP, MIR206, GAP43, MSN, MBP, MAG

Diagram labels: Downregulation; Myelin Proteins; Oligodendrocyte Progenitor; Filopodia Extension
References:
- Lehotzky A et al. (2010) Tubulin polymerization-promoting protein (TPPP/p25) is critical for oligodendrocyte differentiation. Glia. PMID 19606501
- Curtis R et al. (1991) Down-regulation of GAP-43 During Oligodendrocyte Development and Lack of Expression by Astrocytes In Vivo: Implications for Macroglial Differentiation. Eur J Neurosci. PMID 12106454
- Cai J et al. (2012) Mouse intermittent hypoxia mimicking apnoea of prematurity: effects on myelinogenesis and axonal maturation. J Pathol. PMID 21953180